Pathway: N(7)-methylguanine-tRNA biosynthesis
Organism: Lactiplantibacillus plantarum (strain ATCC BAA-793 / NCIMB 8826 / WCFS1) (Lactobacillus plantarum)

Class: tRNA modification

Member: tRNA (guanine-N(7)-)-methyltransferase, gene trmB (lp_1458), UniProt Q88WZ9, EC 2.1.1.33
  guanosine(46) in tRNA + S-adenosyl-L-methionine = N(7)-methylguanosine(46) in tRNA + S-adenosyl-L-homocysteine [RHEA:42708]
  Function: Catalyzes the formation of N(7)-methylguanine at position 46 (m7G46) in tRNA.
  Evidence for the pathway: by sequence model
